Reaction: H2O + S-(1,2-Dichlorovinyl)-L-cysteine <-> Pyruvate + NH3 + S-(1,2-Dichlorovinyl)thiol (SABIO-RK)

Rattus norvegicus: cysteine-S-conjugate beta-lyase (EC 4.4.1.13), Kynu (P70712). Source: Cloning and recombinant expression of rat and human kynureninase (PMID 9180257).
  H2O + S-(1,2-Dichlorovinyl)-L-cysteine => S-(1,2-Dichlorovinyl)thiol + Pyruvate + NH3; tissue liver; cofactor Pyridoxal phosphate; concentration(Pyridoxal phosphate) 0.0001 M, concentration(S-(1,2-Dichlorovinyl)-L-cysteine) 0.002 M, specific enz. activity 3.283e-08 mol s^-1 g^-1